DIPK2A
Organism: Homo sapiens
Identifier: Q8NDZ4
Protein name: Divergent protein kinase domain 2A

Regulation collected from pathway and interaction resources:
Signalling regulators without a cited paper, each activates DIPK2A: AGER, MOK, RHOA [KEGG]
AR (Androgen receptor) regulates transcription of DIPK2A [HTRIdb; PMID 20610535]
STAT1 (Signal transducer and activator of transcription 1-alpha/beta) regulates transcription of DIPK2A [PAZAR; PMID 17558387]

Intercellular roles and location: ecm, intracellular, secreted